glucose/mannose-6-phosphate isomerase
KEGG ortholog K15916
Symbol: pgi-pmi
EC: 5.3.1.9, 5.3.1.8

## Reactions catalysed
* D-Glucose 6-phosphate <=> D-Fructose 6-phosphate (R00771)
* D-Mannose 6-phosphate <=> D-Fructose 6-phosphate (R00772)
* D-Mannose 6-phosphate <=> beta-D-Fructose 6-phosphate (R01819)
* alpha-D-Glucose 6-phosphate <=> beta-D-Glucose 6-phosphate (R02739)
* alpha-D-Glucose 6-phosphate <=> beta-D-Fructose 6-phosphate (R02740)
* beta-D-Glucose 6-phosphate <=> beta-D-Fructose 6-phosphate (R03321)
* alpha-D-Glucose 6-phosphate <=> D-Fructose 6-phosphate (R13199)

## Pathways
* Glycolysis / Gluconeogenesis (map00010)
* Pentose phosphate pathway (map00030)
* Fructose and mannose metabolism (map00051)
* Starch and sucrose metabolism (map00500)
* Amino sugar and nucleotide sugar metabolism (map00520)
* Metabolic pathways (map01100)
* Biosynthesis of secondary metabolites (map01110)
* Microbial metabolism in diverse environments (map01120)
* Carbon metabolism (map01200)
* Biosynthesis of nucleotide sugars (map01250)

## Modules
* Glycolysis (Embden-Meyerhof pathway), glucose => pyruvate (M00001)
* Pentose phosphate pathway (Pentose phosphate cycle) (M00004)
* GDP-Man biosynthesis, Fru-6P => GDP-Man (M01000)
* GDP-D-Rha4N biosynthesis, Fru-6P => GDP-D-Rha4N (M01006)

## Functional classification
* Enzymes > 5. Isomerases > 5.3  Intramolecular oxidoreductases > 5.3.1  Interconverting aldoses and ketoses, and related compounds > 5.3.1.8  mannose-6-phosphate isomerase
* Enzymes > 5. Isomerases > 5.3  Intramolecular oxidoreductases > 5.3.1  Interconverting aldoses and ketoses, and related compounds > 5.3.1.9  glucose-6-phosphate isomerase

## Cross-references
* COG: COG0166
* GO: 0004347 0004476

## References
* Hansen T et al. Bifunctional phosphoglucose/phosphomannose isomerases from the Archaea Aeropyrum pernix and Thermoplasma acidophilum constitute a novel enzyme family within the phosphoglucose isomerase superfamily. J Biol Chem 279:2262-72 (2004) doi:10.1074/jbc.M309849200
